MNXR175561: mannonate dehydrogenase (NAD(P)+)

Reaction: D-mannonate + NAD(P) = D-mannopyranuronic acid + NAD(P)H
Not balanced or not checked.
Compounds:
- D-mannonate (MNXM1045; chebi:17767), C6H11O7, charge -1, SMILES O=C([O-])[C@@H](O)[C@@H](O)[C@H](O)[C@H](O)CO
- NAD(P) (MNXM137; metacycM:NAD-P-OR-NOP), C21H25N7O14P2*, charge -1, SMILES [*]O[C@@H]1[C@H](O)[C@@H](COP(=O)([O-])OP(=O)([O-])OC[C@H]2O[C@@H]([N+]3=CC=CC(C(N)=O)=C3)[C@H](O)[C@@H]2O)O[C@H]1N1C=NC2=C(N)N=CN=C21
- D-mannopyranuronic acid (MNXM1105766; chebi:79047), C6H10O7, charge 0, SMILES O=C(O)[C@H]1OC(O)[C@@H](O)[C@@H](O)[C@@H]1O
- NAD(P)H (MNXM162231; metacycM:NADH-P-OR-NOP), C21H26N7O14P2*, charge -2, SMILES [*]O[C@@H]1[C@H](O)[C@@H](COP(=O)([O-])OP(=O)([O-])OC[C@H]2O[C@@H](N3C=CCC(C(N)=O)=C3)[C@H](O)[C@@H]2O)O[C@H]1N1C=NC2=C1N=CN=C2N
EC numbers: 1.1.1.131 (mannuronate reductase)

The same reaction in each source database:
- ModelSEED rxn20182 (mannonate dehydrogenase (NAD(P)+); D-mannonate:NAD(P)+ 6-oxidoreductase; D-mannonate:nicotinamide adenine dinucleotide (phosphate oxidoreductase (D-mannuronate-forming)); MANNURONATE-REDUCTASE-RXN.c; mannonate (nicotinamide adenine dinucleotide (phosphate))dehydrogenase; mannonate dehydrogenase; mannuronate reductase): D-Mannonate + NAD-P-OR-NOP = H+ + D-Mannuronate + NADH-P-OR-NOP
